Disease: Chronic granulomatous disease
KEGG disease H00098
Category: Primary immunodeficiency

Chronic granulomatous disease (CGD) is characterized by impaired activation of the NADPH oxidase activity in phagocytic cells, resulting in the inability of these cells to generate toxic oxygen radicals and hence to kill catalase-positive bacteria. The NADPH oxidase is composed of four polypeptide subunits and mutations in the corresponding genes (gp91phox, p22phox, p47phox, and p67phox) are responsible for the four different genetic subgroups of CGD. Most cases (65%) involve mutations in gp91phox and are inherited in an X-linked recessive manner. The remainder are autosomal recessive (AR).

## Genes
  (CGDX) CYBB (cytochrome b-245 beta chain)
  (CGD1) NCF1 (neutrophil cytosolic factor 1)
  (CGD3) NCF2 (neutrophil cytosolic factor 2)
  (CGD3) NCF4 (neutrophil cytosolic factor 4)
  (CGD4) CYBA (cytochrome b-245 alpha chain)
  (CGD5) CYBC1 (cytochrome b-245 chaperone 1)

## Pathways
  Neutrophil extracellular trap formation (hsa04613)
  Leukocyte transendothelial migration (hsa04670)
  Phagosome (hsa04145)
  Fc gamma R-mediated phagocytosis (hsa04666)

## Drugs
  Interferon gamma-1b

## Parent group
  Disorders of innate immunity
  Primary immunodeficiency disease

## Classification
  Human diseases in ICD-11 classification > 04 Diseases of the immune system > Primary immunodeficiencies > 4A00  Primary immunodeficiencies due to disorders of innate immunity

## Cross-references
  ICD-11: 4A00.0Y
  MeSH: D006105
  OMIM: 306400 233700 233710 613960 233690 618935

## References
  Kumar A et al. Current perspectives on primary immunodeficiency diseases. Clin Dev Immunol 13:223-59 (2006) doi:10.1080/17402520600800705
  Ten RM. Primary immunodeficiencies. Mayo Clin Proc 73:865-72 (1998) PMID:9737224
  Lim MS and Elenitoba-Johnson KS. The molecular pathology of primary immunodeficiencies. J Mol Diagn 6:59-83 (2004) doi:10.1016/S1525-1578(10)60493-X
  Morra M et al. Genetic diagnosis of primary immune deficiencies. Immunol Allergy Clin North Am 28:387-412, x (2008) doi:10.1016/j.iac.2008.01.004
  Geha RS et al. Primary immunodeficiency diseases: an update from the International Union of Immunological Societies Primary Immunodeficiency Diseases Classification Committee. J Allergy Clin Immunol 120:776-94 (2007) doi:10.1016/j.jaci.2007.08.053
  Seger RA. Modern management of chronic granulomatous disease. Br J Haematol 140:255-66 (2008) doi:10.1111/j.1365-2141.2007.06880.x
  Ellson CD et al. Neutrophils from p40phox-/- mice exhibit severe defects in NADPH oxidase regulation and oxidant-dependent bacterial killing. J Exp Med 203:1927-37 (2006) doi:10.1084/jem.20052069
  Arnadottir GA et al. A homozygous loss-of-function mutation leading to CYBC1 deficiency causes chronic granulomatous disease. Nat Commun 9:4447 (2018) doi:10.1038/s41467-018-06964-x
